Cadherin-3 (gene CDH3, UniProt P22223, HMDBP07519, locus 16q22.1); also called P-cadherin, Placental cadherin

Organism: Homo sapiens
Location: Cell membrane; Single-pass type I membrane protein
General function: Involved in calcium ion binding
Specific function: Cadherins are calcium dependent cell adhesion proteins. They preferentially interact with themselves in a homophilic manner in connecting cells; cadherins may thus contribute to the sorting of heterogeneous cell types
Domains: Cadherin (PF00028), Cadherin_C (PF01049)

Associated metabolites:
Calcium

Gene Ontology:
Component: cell part; membrane; plasma membrane
Function: ion binding; cation binding; metal ion binding; binding; calcium ion binding
Process: cellular process; cell adhesion; cell-cell adhesion; homophilic cell adhesion

References:
PMID 14702039, PMID 15489334, PMID 19534553, PMID 16007225, PMID 2793940, PMID 9815605, PMID 2702654, PMID 11544476, PMID 12445216, PMID 15805154